Regulon: Zur regulon
Species: Gardnerella vaginalis 409-05
Database: RegPrecise 3
Biological process: Zinc homeostasis
Effector: Zinc ion, (Zn2+)
Regulator family: FUR
Regulator locus tag: HMPREF0424_1040
Regulog: Zur - Bifidobacteriaceae
Regulator type: Transcription factor
Regulation mode: repressor
Size: 6 genes in 1 operons
Method: comparative genomics reconstruction; positions are relative to the first gene's start codon

Regulated operons:
Operon HMPREF0424_1241-HMPREF0424_1240-HMPREF0424_1239-znuA3-znuC3-znuB3
  Site: TAATGAGAATCATTATTATTA at -117 (score 5.6)
  HMPREF0424_1241: surface-anchored protein domain protein
  HMPREF0424_1240: surface-anchored protein domain protein
  HMPREF0424_1239: putative ABC transporter-associated repeat protein
  znuA3 (HMPREF0424_1238): Zinc ABC transporter, periplasmic-binding protein ZnuA
  znuC3 (HMPREF0424_1237): Zinc ABC transporter, ATP-binding protein ZnuC
  znuB3 (HMPREF0424_1236): Zinc ABC transporter, inner membrane permease protein ZnuB
